Mir92-1 (MGI:MGI:3629918)
GO-CAM causal activity model. Organism: Mus musculus.

Annotated activities:
- Mir92-1 acts causally upstream of or within sensory perception of sound [PMID 23646144]
- Mir92-1 acts causally upstream of or within cellular response to amino acid stimulus (occurs in liver) [PMID 20548288]
- Mir92-1 acts causally upstream of or within long-term synaptic potentiation [PMID 25858512]
- Mir92-1 acts causally upstream of or within cellular response to leukemia inhibitory factor [PMID 20439489]
- Mir92-1 acts causally upstream of or within spinal cord motor neuron differentiation [PMID 21338882]
- Mir92-1 acts causally upstream of or within lung development [PMID 18329372]
- Mir92-1 acts causally upstream of or within ventricular septum morphogenesis [PMID 18329372]
- Mir92-1 acts causally upstream of or within negative regulation of B cell apoptotic process [PMID 18329372]
- Mir92-1 acts causally upstream of or within regulation of gene expression [PMID 20708584]
- Mir92-1 acts causally upstream of or within in utero embryonic development [PMID 18329372]
- Mir92-1 acts causally upstream of or within negative regulation of apoptotic process [PMID 18329372]
- Mir92-1 acts causally upstream of or within pre-B cell differentiation (results in acquisition of features of precursor B cell) [PMID 18329372]